zgc:112023, zgc:112023 (Danio rerio)
====================================

Lipid-related gene in the LIPID MAPS Proteome Database (LMP011946). Gene ID 550368. UniProt Q567I4.

Synonyms: PLCXD1; zgc:173679
Alternate names: PI-PLC X domain-containing protein 1; phosphatidylinositol-specific phospholipase C, X domain containing 1
Similarity: Contains 1 PI-PLC X-box domain. {ECO:0000255 PROSITE- ProRule:PRU00270}.
GO function: phosphoric diester hydrolase activity (IEA)
GO process: lipid metabolic process (IEA)
Domains: PLC-like phosphodiesterase, TIM beta/alpha-barrel domain; Phospholipase C, phosphatidylinositol-specific , X domain